Mechanisms of ROS-ERK pathway in urinary protein-induced injury in TECs
ROS-ERK Pathway as Dual Mediators of Cellular Injury and Autophagy-Associated Adaptive Response in Urinary Protein-Irritated Renal Tubular Epithelial Cells. Jian-kun Deng, et al. J Diabetes Res. 2021;2021:6614848. PMC7943278, F5

Schematic representation of the mechanisms of ROS-ERK pathway in urinary protein-induced injury in TECs. Urinary protein-induced ROS production triggers a cascade of phosphorylation reactions in the ERK pathway, which is a common mediator of protective autophagy and injury in TECs. In the early phase, cytoplasm p-ERK induces autophagy-associated adaptive response. Once stimulation is sustained, cytoplasm p-ERK transfers into the nucleus and elicits cell death.

Possible Homo sapiens genes, matched automatically to the figure's text: MAP2K1, MAP2K2, CAT, NLRP1, MAPK3, MAPK1
